EC 1.8.98.2: sulfiredoxin (BRENDA) (part 2 of 2)

Li, Q.; Yu, S.; Wu, J.; Zou, Y.; Zhao, Y. Sulfiredoxin-1 protects PC12 cells against oxidative stress induced by hydrogen peroxide (2013), J. Neurosci. Res., 91, 861-870 .
Organisms: Rattus norvegicus
Substrates and products: peroxiredoxin-(S-hydroxy-S-oxocysteine) + ATP + GSH -> peroxiredoxin-(S-hydroxycysteine) + ADP + phosphate + GSSG
Function: physiological function (sulfiredoxin-1 protects PC-12 cells against oxidative stress induced by hydrogen peroxide)
Source tissue: PC-12 cell
Names used: Srxn1; sulfiredoxin-1

Kil, I.S.; Bae, S.H.; Rhee, S.G. Study of the signaling function of sulfiredoxin and peroxiredoxin III in isolated adrenal gland unsuitability of clonal and primary adrenocortical cells (2013), Methods Enzymol., 527, 169-181 .
Organisms: Mus musculus
Expression: up-regulated (adrenocortical tumor cell lines show increased enzyme expression. Adrenocorticotropic hormone also induces upregulation of the enzyme with its levels peaking at 3-6 h after injection of adrenocorticotropic hormone)
Source tissue: adrenal gland
Names used: Srx; sulfiredoxin-1

Forshaw, T.E.; Reisz, J.A.; Nelson, K.J.; Gumpena, R.; Lawson, J.R.; Joensson, T.J.; Wu, H.; Clodfelter, J.E.; Johnson, L.C.; Furdui, C.M.; Lowther, W.T. Specificity of human sulfiredoxin for reductant and peroxiredoxin oligomeric state (2021), Antioxidants (Basel), 10, 946 .
Organisms: Homo sapiens
Protein: SRXN1 (Q9BYN0)
Natural substrates and products: peroxiredoxin-(S-hydroxy-S-oxocysteine) + ATP + 2 R-SH -> peroxiredoxin-(S-hydroxycysteine) + ADP + phosphate + R-S-S-R
Substrates and products: specificity of human sulfiredoxin for reductant and peroxiredoxin oligomeric state, overview. The resolution of the Prx-Srx complex involves the reduction of the thiosulfinate intermediate (Prx-CP-S=O-S-Srx) to yield the Prx Cys-sulfenic acid intermediate (Prx-CP-SOH). Yeast Srx contains an adjacent resolving Cys residue (Cys-SR) that can react with the thiosulfinate intermediate leading to the formation of an Srx intramolecular disulfide (Srx-(S-S)). In contrast, human Srx has only one Cys residue and requires an exogenous reductant. Possible reductants include the Trx system (Trx/TrxR/NADPH), glutathione (GSH) and hydrogen sulfide (H2S), these reductants would ultimately yield reduced Srx (Srx-SH). Enzyme-substrate binding studies with mutant Prx1 (e.g. Prx1 C83V and Prx1 C71S/C173S). Repair of hyperoxidized Prx2, Prx3 and their chimeras, the C-terminal sequence differences between Prx2 and Prx3 impact the rate of repair by Srx; peroxiredoxin-(S-hydroxy-S-oxocysteine) + ATP + 2 DTT -> peroxiredoxin-(S-hydroxycysteine) + ADP + phosphate + DTT disulfide; peroxiredoxin-(S-hydroxy-S-oxocysteine) + ATP + 2 GSH -> peroxiredoxin-(S-hydroxycysteine) + ADP + phosphate + G-S-S-G (combined GSH and H2S for the repair of cytosolic Prx2); peroxiredoxin-(S-hydroxy-S-oxocysteine) + ATP + 2 H2S -> peroxiredoxin-(S-hydroxycysteine) + ADP + phosphate + HS-SH (preference for H2S to support the repair of mitochondrial hyperoxidized Prx3 by Srx. Combined GSH and H2S for the repair of cytosolic Prx2); peroxiredoxin-(S-hydroxy-S-oxocysteine) + ATP + 2 R-SH -> peroxiredoxin-(S-hydroxycysteine) + ADP + phosphate + R-S-S-R (hyperoxidized Prx1)
Metals and ions: Mg2+ (required)
Function: malfunction (loss of the extended active site interface within engineered peroxiredoxin isozymes, Prx2 and Prx3, dimers yields variants more resistant to hyperoxidation and repair by enzyme Srx); the decameric Srx-Prx1 complex reveals extended binding interface, human Prx1 and Prx2 form a decameric toroid. The crystal structure of the toroidal Prx1-Srx complex shows an extended active site interface. Structural basis for the ability of Srx to reduce the hyperoxidized form of human Prxs, juxtaposition of the two active-site interfaces of the two proteins and wrapping of the Prx C-terminus around Srx in an essential interaction, overview; physiological function (the repair and reactivation of the hyperoxidized Prxs by Srx is an important cellular process, hydrogen sulfide repair of hyperoxidized 2-Cys Prxs by human sulfiredoxin (Srx), structural requirements, peroxiredoxin catalytic and sulfiredoxin repair cycles, detailed overview. The physiological reductants hydrogen sulfide (H2S) and glutathione (GSH) show relative efficacy in this reaction. Prx isoform-dependent use of and potential cooperation between GSH and H2S in supporting Srx activity)
Localisation: cytosol
Variants: Srx mutant variants analyzed by circular dichroism spectroscopy (JASCO-720) in 20 mM HEPES, pH 7.5, 100 mM NaCl at a concentration from 0.4 mg/ml are confirmed to exhibit wild-type-like spectra
Subunits: the decameric Srx-Prx1 complex reveals extended binding interface, human Prx1 and Prx2 form a decameric toroid
pH optimum: 7.5 (assay at)
Temperature optimum: 37 °C (assay at)
Crystal structure: purified Srx-Prx1 complex, hanging drop vapor diffusion method, mixing of 10 mg/ml protein in 20 mM HEPES, pH 7.5, 100 mM NaCl with well solution containing 100 mM citric acid, pH 4.5, 26% PEG 400, and 100 mM CsCl, X-ray diffraction structure determination and analysis at 3.0 A resolution, molecular replacement and modeling by superimposing five dimeric Srx-Prx1 complexes (PDB entry 2RII) onto the five Prx dimers within the decameric Prx2-SO2H (PDB ID 1QMV) structure. The entire active site helix of Prx1 (residues 46-69) and the C-terminus (residues 169-199) are removed from the search model to reduce bias. Two decamers, each containing ten Prx and ten Srx molecules (five Prx dimers and ten Srx monomers), are found in the asymmetric unit, consistent with the observed self-rotation function. Additional crystallization of hyperoxidized Prx2 and Prx3 variants
Names used: Srx

Liu, M.; Wang, J.; Li, X.; Sylvanno, M.J.; Li, M.; Zhang, M.; Wang, M. The crystal structure of sulfiredoxin from Arabidopsis thaliana revealed a more robust antioxidant mechanism in plants (2019), Biochem. Biophys. Res. Commun., 520, 347-352 .
Organisms: Arabidopsis thaliana
Protein: SRX (Q8GY89)
Natural substrates and products: additional information; comment, then products: AtSrx has sulfinic acid reductase activity to catalyze the reduction of the overoxidized form of 2-Cys Prx in vitro and in vivo ? peroxiredoxin-(S-hydroxy-S-oxocysteine) + ATP + 2 R-SH peroxiredoxin-(S-hydroxycysteine) + ADP + phosphate + R-S-S-R
Substrates and products: AtSrx has sulfinic acid reductase activity to catalyze the reduction of the overoxidized form of 2-Cys Prx in vitro and in vivo Arabidopsis thaliana ? AtSrx has sulfinic acid reductase activity to catalyze the reduction of the overoxidized form of 2-Cys Prx in vitro and in vivo. Overall structure of ADP-bound AtSrx, ADP is bound at a positive charged pocket of AtSrx, detailed overview. AtSrx forms a complex with AtPrxA in vitro, modeling Arabidopsis thaliana ? peroxiredoxin-(S-hydroxy-S-oxocysteine) + ATP + 2 R-SH -> peroxiredoxin-(S-hydroxycysteine) + ADP + phosphate + R-S-S-R
Cofactors: ATP
Metals and ions: Mg2+ required
Function: evolution AtSrx has more positive charges than human enzyme HsSrx. The theoretical pI of AtSrx is 9.86, much higher than 5.47 of HsSrx. There are 10 arginine residues and 7 lysine residues in AtSrx but only 5 arginine residues and 3 lysine residues in HsSrx. For negatively charged amino acids residues, there are 6 glutamic acid residues and 4 aspartic acid residues in AtSrx, while there are 2 glutamic acid residues and 8 aspartic acid residues in HsSrx. Abundant charged amino acids of AtSrx provide more positive charge at ADP binding pocket and more interaction with active; the crystal structure of sulfiredoxin from Arabidopsis thaliana (AtSrx) displays a typical ParB/Srx fold with an ATP bound at a conservative nucleotide binding motif GCHR. Both the ADP binding pocket and the putative AtSrx-AtPrxA interaction surface of AtSrx are more positively charged comparing to HsSrx, suggesting a robust mechanism of AtSrx. Complex formation analysis of enzyme AtSrx with wild-type and F149Q/C241S mutant AtPrxA substrates Arabidopsis thaliana; physiological function 2-Cys peroxiredoxins (Prxs) are highly abundant peroxidases that play as peroxide sensors promoting H2O2 signaling and oxidative stress resistance in respond to elevated oxidative levels. Prxs use a peroxidatic cysteine (Cys-SpH) to catalytically decompose peroxides. During normal catalysis, the peroxidatic Cys residue (Cys-SpH) is oxidized to Cys sulfenic acid (Cys-SpOH) and further inactivation by peroxidation of the peroxidatic cysteine residue to Cys sulfinic acid (Cys-SpO2-). Importantly, Prxs can be reactivated with the Cys-SPO2- moiety reduced to Cys sulfenic acid (Cys-SpOH) by a repaired enzyme known as sulfiredoxin (Srx). This reversible event is a physiologically important process against the oxidative stress that can allow cells to return to homeostasis
Expression: under the oxidation stress elicited by hydrogen peroxide, the transcription level of AtSrx is significantly increased (up-regulated)
Localisation: chloroplast residues 1-22 of AtSrx are predicted as a chloroplast-targeting transit peptide
Source tissue: leaf
Variants: C72S site-directed mutagenesis, the cysteine-deficient mutation at the active completely abolishes activity of Srx; R28Q site-directed mutagenesis, the mutation in AtSrx only partially reduces its activity and needs the additional mutation of E76 to totally inactivation. The survived activity of AtSrx may be the result of that AtSrx has two more arginine residues at the loop next to alpha1. The side chains of Arg32 and Arg34, which can swing to the side of Cys72, may partially compensate for the effects of the loss of Arg28; R28Q/E76A site-directed mutagenesis, the double mutation disrupts the stability of the loop in which Arg32/Arg34 is located, therefore AtSrx is completely inactivated
pI: sequence calculation 9.86
Crystal structure: purified enzyme AtSrx in complex with ADP, sitting drop vapor diffusion method, mixing of 0.001 ml of 20 mg/ml protein in 50 mM Tris-HCl, pH 7.5, 50 mM NaCl, and 1 mM DTT, with 0.001 ml of well solution containing 0.8 M NaH2PO4/1.2M KH2PO4, and acetate, pH 4.5, at 16°C, 1 week, X-ray diffraction structure determination and analysis at 3.20 A resolution
Cloning: gene SRX, overexpression of recombinant His-tagged full-length enzyme in Escherichia coli strain BL21(DE3)
Purification: recombinant His-tagged full-length enzyme from Escherichia coli strain BL21(DE3) by nickel affinity chromatography, ultrafiltration, and gel filtration
Names used: AtSrx

Chawsheen, H.A.; Jiang, H.; Ying, Q.; Ding, N.; Thapa, P.; Wei, Q. The redox regulator sulfiredoxin forms a complex with thioredoxin domain-containing 5 protein in response to ER stress in lung cancer cells (2019), J. Biol. Chem., 294, 8991-9006 .
Organisms: Homo sapiens
Protein: SRXN1 (Q9BYN0)
Natural substrates and products: Srx forms a complex with the endoplasmic reticulum-resident protein thioredoxin domain-containing protein 5 (TXNDC5) in vivo and in vitro. TXNDC5 directly interacts with Srx through its thioredoxin-like domains, mapping of the interacting domains between Srx and TXNDC5, the thioredoxin-like domains 1 and 3 are responsible for the binding to Srx, overview. Deletion of the first or third thioredoxin-like domain in TXNDC5 results in a significant loss of its binding to Srx, whereas deletion of the second (the one in the middle) thioredoxin-like domain does not compromise its binding to Srx. The Srx-TXNDC5 is a relatively stable complex that is not affected by the treatment with exogenous H2O2; peroxiredoxin-(S-hydroxy-S-oxocysteine) + ATP + 2 R-SH -> peroxiredoxin-(S-hydroxycysteine) + ADP + phosphate + R-S-S-R
Substrates and products: Srx transfers the gamma-phosphate of ATP to Cp sulfinic acid on hyperoxidized Prxs and produces sulfinic phosphoryl ester. Subsequent involvement of GSH and thioredoxin will ensure the reduction of sulfinic phosphoryl ester to sulfenic acid; peroxiredoxin-(S-hydroxy-S-oxocysteine) + ATP + 2 thioredoxin -> peroxiredoxin-(S-hydroxycysteine) + ADP + phosphate + thioredoxin disulfide; peroxiredoxin-(S-hydroxy-S-oxocysteine) + ATP + GSH -> peroxiredoxin-(S-hydroxycysteine) + ADP + phosphate + G-S-S-G
Cofactors: ATP
Metals and ions: Mg2+ (required)
Function: malfunction (Srx knockdown sensitizes lung cancer cells to endoplasmic reticulum (ER) stress-induced cell death. Inhibition of Srx results in oxidative stress-induced mitochondrial damage and caspase activation, leading to the apoptosis of lung adenocarcinoma cells. Mutation of Cys99 to Ala (C99A) leads to a complete loss of both enzymatic activity and binding to substrates such as Prxs); Cys99 of Srx is critical for its catalytic activity; physiological function (Sulfiredoxin (Srx) reduces hyperoxidized 2-cysteine-containing peroxiredoxins (Prxs) and protects cells against oxidative stress. Cellular peroxidases, including Prxs, are antioxidant enzymes that contribute to the development of lung cancer. Srx is highly expressed in primary specimens of lung cancer patients and plays a pivotal role in lung tumorigenesis and cancer progression. Srx has an oncogenic function that promotes the invasion and metastasis of lung cancer cells. In response to ER stress but not to oxidative stress, Srx exhibits an increased association with the endoplasmic reticulum (ER)-resident protein thioredoxin domain-containing protein 5 (TXNDC5), facilitating the retention of Srx in the ER. The overall amounts of TXNDC5 associated with Srx are not affected by the exposure of cells to exogenous H2O2 as high as 1 mM, functional significance of Srx and TXNDC5 at different stages of lung cancer. Of note, TXNDC5 knockdown in lung cancer cells inhibits cell proliferation and represses anchorage-independent colony formation and migration, but increases cell invasion and activation of mitogen-activated protein kinases. Expression of TXNDC5 stimulates anchorage-independent colony formation but inhibits cell invasion. Knockdown of TXNDC5 enhances EGF-induced MAPK activation. TXNDC5 is highly expressed in patient-derived lung cancer specimen. Patients with high Srx levels have significantly shorter survival and those with high TXNDC5 levels have longer survival. The function of Srx appears to be necessary to maintain the redox balance in cancer cells)
Localisation: cytoplasm (mainly); endoplasmic reticulum (colocalization of Srx and TXNDC5 in endoplasmic reticulum of cultured cells)
Source tissue: A-549 cell (derived from adenocarcinoma); HEK-293T cell; lung cancer cell (Srx is highly expressed in primary specimen of lung cancer patients); NCI-H226 cell (derived from squamous cell carcinoma)
Variants: C99A (site-directed mutagenesis, the mutation leads to a complete loss of both Srx enzymatic activity and binding to substrates such as Prxs); several lentiviral shRNAs targeting separate coding regions of Srx mRNA (shSrx) are used to knockdown the levels of endogenously expressed protein. Two shRNAs targeting the coding regions of TXNDC5 have the highest efficiency to inhibit the expression of endogenous protein. These shRNAs are introduced into A549 and H226 cells by viral infection. Enzyme knockdown in in stable A-549 or H-226 cells expressing shSrx1 or shSrx2. Knockdown of Srx leads to a rapid activation of the unfolded protein response (UPR) and sensitizes human lung cancer cells to ER stress-induced cell death
Cloning: transient recombinant expression of the FLAG-tagged enzyme in different cell types, including HEK293T, H226, and A549 cells, recombinant expression of FLAG-tagged Srx mutant C99A mutant in HEK-293T cells. The Srx-protein complex is pulled down by anti-FLAG immunoprecipitation (IP), and protein identities are determined by mass spectrometry. Among the handful of proteins identified, Prx4 is the most abundant protein, and TXNDC5 is the second most abundant protein that is specifically pulled down by anti-FLAG IP in all cell types. c-Myc-tagged TXNDC5 or its cysteine-specific mutants are expressed in HEK-293T-FLAG-Srx cells
Application: diagnostics (the lung cancer patients with high Srx levels have significantly shorter survival and those with high TXNDC5 levels have longer survival. Cellular levels of Srx and TXNDC5 may be useful as biomarkers to predict the survival of individuals with lung cancer)
Names used: Srx

Kim, M.; Kwon, J.; Goo, J.I.; Choi, Y.; Cho, A.E. Elucidation of the inhibition mechanism of sulfiredoxin using molecular modeling and development of its inhibitors (2019), J. Mol. Graph. Model., 92, 208-215 .
Organisms: Homo sapiens
Protein: SRXN1 (Q9BYN0)
Natural substrates and products: peroxiredoxin-(S-hydroxy-S-oxocysteine) + ATP + 2 thioredoxin -> peroxiredoxin-(S-hydroxycysteine) + ADP + phosphate + thioredoxin disulfide
Cofactors: ATP; thioredoxin
Metals and ions: Mg2+ (required)
Inhibitors (-): 4-(((4-(4-(2-chlorophenyl)piperazin-1-yl)-6-(2,4-dihydroxy-5-isopropylphenyl)pyrimidin-2-yl)thio)methyl)benzoic acid (LMT-328, synthesis, a derivative of Jl4, more potent inhibitor than J14. The simulation, LMT-328 shows fast stabilization and tight binding with Srx. LMT-328 has a similar binding pose as the lead compound, J14, overview); 4-[[[4-[4-(2-chlorophenyl)-1-piperazinyl]-6-phenyl-2-pyrimidinyl]thio]methyl]-benzoic acid (J14, synthesis, interferes with the antioxidant activity of Srx at the molecular level. Identification of two possible inhibition mechanisms of Srx by J14. Using molecular dynamics simulations and binding free energy calculations, it is confirmed that J14 binds to the ATP binding site, J14 acts as a competitive inhibitor of ATP. J14 can serve as a protein-protein interaction inhibitor that interferes with the binding between Prx and Srx); analysis of the inhibition mechanism of sulfiredoxin using molecular modeling and development of its inhibitors. Protein-ligand docking simulation of J14 and LMT-328, molecular dynamics simulation and binding free energy calculation, elucidation of the Srx inhibition mechanism, detailed overview
IC50: 0.0067 mM for 4-(((4-(4-(2-chlorophenyl)piperazin-1-yl)-6-(2,4-dihydroxy-5-isopropylphenyl)pyrimidin-2-yl)thio)methyl)benzoic acid (against A549 cells, pH and temperature not specified in the publication); 0.0128 mM for 4-[[[4-[4-(2-chlorophenyl)-1-piperazinyl]-6-phenyl-2-pyrimidinyl]thio]methyl]-benzoic acid (against A549 cells, pH and temperature not specified in the publication)
Function: malfunction (inhibition of sulfiredoxin (Srx), which participates in antioxidant mechanisms, induces ROS-mediated cancer cell death); physiological function (Prxs, a type of the antioxidant peroxidases in cells, are including thioredoxin- and sulfiredoxin-dependent peroxidases, which play a crucial role in decreasing ROS levels in cells by taking part in the catalytic cycle. During the catalytic cycle for the reduction of Prx, a Cys active site residue (Cys-SH) of Prx is oxidized to a cysteine sulfenic acid (Cys-SOH) after forming a disulfide bond with the other cysteine of the adjacent Prx monomer. The oxidized Prx is reduced back to the initial form by thioredoxin (Trx). Moreover, the oxidized cysteine of Prx (Cys-SOH) can be oxidized again into sulfinic acid (Cys-SO2H). Srx exclusively reduces sulfinic acid to sulfenic acid by an ATP-dependent reaction catalyzed in presence of Mg2+. Antioxidant peroxidases, including Prx and Srx, are abundantly expressed in various cancers cells, and cancer cells are known to be more vulnerable to the toxicity of ROS under oxidative stress conditions than normal cells)
Source tissue: carcinoma cell
Names used: Srx